ENDOV (endonuclease V)
Signalling relations curated in SPIKE. Organism: Homo sapiens.

Interacts with: NELFCD (Y2H) [PMID 16169070]